mycolic acid methyltransferase UmaA
KEGG ortholog K26590
Symbol: umaA
EC: 2.1.1.-

[Pathways]
- Mycolic acid biosynthesis (map00074)

[Genes in model organisms]
- Mycobacterium tuberculosis H37Rv: umaA

[Cross-references]
- COG: COG2230

[References]
- Laval F et al. Investigating the function of the putative mycolic acid methyltransferase UmaA: divergence between the Mycobacterium smegmatis and Mycobacterium tuberculosis  proteins. J Biol Chem 283:1419-1427 (2008) doi:10.1074/jbc.M708859200
